Tex19.1 (MGI:MGI:1920929)
Organism: Mus musculus
Type: Gene Ontology causal activity model

Annotated activities:
- Tex19.1 acts causally upstream of or within homologous chromosome pairing at meiosis (occurs in spermatocyte) [PMID 21103378]
- Tex19.1 acts causally upstream of or within spongiotrophoblast cell proliferation [PMID 23364048]
- Tex19.1 acts causally upstream of or within in utero embryonic development [PMID 23364048]
- Tex19.1 acts causally upstream of or within placenta development [PMID 23364048]
- Tex19.1 acts causally upstream of or within post-transcriptional regulation of gene expression [PMID 23364048]
- Tex19.1 acts causally upstream of or within transposable element silencing [PMID 18802469]
- Tex19.1 acts causally upstream of or within cell proliferation involved in embryonic placenta development [PMID 23364048]
- Tex19.1 acts causally upstream of or within spermatogenesis [PMID 18802469]
- Tex19.1 acts causally upstream of or within male gonad development [PMID 21103378]
- Tex19.1 acts causally upstream of or within sexual reproduction [PMID 18802469]
- Tex19.1 has protein binding; input Ubr2 [PMID 21103378]
Other statements:
- Tex19.1 (located in cytoplasm (part of embryonic stem cell)) [PMID 18802469]
- Tex19.1 (located in cytoplasm (part of male germ cell)) [PMID 21103378]
- Tex19.1 (located in cytoplasm (part of male germ cell; part of embryo)) [PMID 18802469]
- Tex19.1 (located in cytoplasm (part of spermatocyte)) [PMID 18802469]
- Tex19.1 (located in cytoplasm (part of spermatogonium)) [PMID 18802469]
- Tex19.1 (located in nucleus (part of early embryonic cell (metazoa); part of 4-8 cell stage embryo)) [PMID 18096721]